Cardioprotective effects of arjunolic acid in LPS-stimulated H9C2 and C2C12 myotubes via the My88-dependent TLR4 signaling pathway
Cardioprotective effects of arjunolic acid in LPS-stimulated H9C2 and C2C12 myotubes via the My88-dependent TLR4 signaling pathway. Md Mahmudul Hasan, et al. Pharm Biol. 2023;61(1):1135-1151. PMC10375937, F14

The figure depicts the overall effect of AA on C2C12 myotubes in the LPS-stimulated MyD88dependent TLR4 signaling pathway. The diagram shows how TLR4-downstream signaling was monitored in C2C12 in response to LPS stimulation using both HCS and WB analysis. HCS was applied to MyD88, NF-κB, and JNK (immunocytochemistry). TLR4, MyD88, NF-κB, and p38 were all exposed to WB (Immunoblotting). Starting from the left, the groups are LPS (1 µg/mL), LPS(1 µg/mL) + PDTC (25 µM), LPS (1 µg/mL) + AA (50, 75 and 100 µM).

Possible Homo sapiens genes, matched automatically to the figure's text: TLR4, MYD88, IRAK4, TRAF6
